Histidine metabolism in Saccharomyces cerevisiae S288C
Subsystem of OptFlux repository model iTO977, a genome-scale metabolic model of Saccharomyces cerevisiae S288C. It holds 9 reactions and 7 genes.

reaction | equation | compartment | EC | gene rule | PMID
HIS1: ATP phosphoribosyltransferase | ATP_C10H16N5O13P3 + 5-phospho-alpha-D-ribose 1-diphosphate_C5H13O14P3 => 1-(5-phospho-D-ribosyl)-ATP_C15H25N5O20P4 + diphosphate_H4O7P2 | cytoplasm | 2.4.2.17 | HIS1 [YER055C] | -
HIS4_1: Phosphoribosyl-ATP pyrophosphohydrolase | 1-(5-phospho-D-ribosyl)-ATP_C15H25N5O20P4 => phosphoribosyl-AMP_C15H23N5O14P2 + diphosphate_H4O7P2 | cytoplasm | 3.6.1.31 | HIS4 [YCL030C] | -
HIS4_2: Phosphoribosyl-AMP cyclohydrolase | phosphoribosyl-AMP_C15H23N5O14P2 => 1-(5-phospho-D-ribosyl)-5-[(5-phospho-D-ribosylamino)methylideneamino]imidazole-4-carboxamide_C15H25N5O15P2 | cytoplasm | 3.5.4.19 | HIS4 [YCL030C] | -
HIS6: 1-(5-phosphoribosyl)-5-[(5-phosphoribosylamino)methylideneamino] imidazole-4-carboxamide isomerase | 1-(5-phospho-D-ribosyl)-5-[(5-phospho-D-ribosylamino)methylideneamino]imidazole-4-carboxamide_C15H25N5O15P2 => 5-[(5-phospho-1-deoxy-D-ribulos-1-ylamino)methylideneamino]-1-(5-phospho-D-ribosyl)imidazole-4-carboxamide_C15H25N5O15P2 | cytoplasm | 5.3.1.16 | HIS6 [YIL020C] | -
HIS7: Imidazole glycerol phosphate synthase hisHF | L-glutamine_C5H10N2O3 + 5-[(5-phospho-1-deoxy-D-ribulos-1-ylamino)methylideneamino]-1-(5-phospho-D-ribosyl)imidazole-4-carboxamide_C15H25N5O15P2 => L-glutamate_C5H9NO4 + D-erythro-1-(imidazol-4-yl)glycerol 3-phosphate_C6H11N2O6P + 5-amino-1-(5-phospho-D-ribosyl)imidazole-4-carboxamide_C9H15N4O8P | cytoplasm | 2.4.2.- | HIS7 [YBR248C] | -
HIS3: Imidazoleglycerol-phosphate dehydratase | D-erythro-1-(imidazol-4-yl)glycerol 3-phosphate_C6H11N2O6P => 3-(imidazol-4-yl)-2-oxopropyl phosphate_C6H9N2O5P | cytoplasm | 4.2.1.19 | HIS3 [YOR202W] | -
HIS5: Histidinol-phosphate aminotransferase | L-glutamate_C5H9NO4 + 3-(imidazol-4-yl)-2-oxopropyl phosphate_C6H9N2O5P => 2-oxoglutarate_C5H6O5 + L-histidinol phosphate_C6H12N3O4P | cytoplasm | 2.6.1.9 | HIS5 [YIL116W] | -
HIS2: Histidinol-phosphatase | L-histidinol phosphate_C6H12N3O4P => L-histidinol_C6H11N3O + phosphate_H3O4P | cytoplasm | 3.1.3.15 | HIS2 [YFR025C] | -
HIS4_3: Histidinol dehydrogenase | 2 NAD(+)_C21H27N7O14P2 + L-histidinol_C6H11N3O => 2 NADH_C21H29N7O14P2 + L-histidine_C6H9N3O2 | cytoplasm | 1.1.1.23 | HIS4 [YCL030C] | -

Genes: HIS2, HIS1, HIS3, HIS5, HIS6, HIS7, HIS4